Pathway figure: Oncogenic growth factor signaling mediating tumor escape from cellular immunity
Paper: Oncogenic growth factor signaling mediating tumor escape from cellular immunity. Fernando Concha-Benavente, et al. Curr Opin Immunol. ;45:52-59. PMC5449256, Figure 1
Candidate Homo sapiens genes, from OCR of the figure and alias matching: EGF, EGFR, ALK, JAK2, STAT3, PTEN, STAT1, CCL2, CCL5

Caption: EGFR stimulation induces activation of phosphatase SHP2 which decreases phosphorylation of STAT1 and subsequently expression of HLA class I and APM components. Conversely, EGFR mediated activation of JAK2-STAT1 induces expression of PD-L1. Likewise, mutant EGFR/RAS-MAPK pathway induces expression of PD-L1 as reported in NCSLC. Other pathways involved in PD-L1 expression are depicted on the left, PI3K and NPM/ALK-STAT3 pathways have been reported to upregulate PD-L1 in glioblastoma and T cell Lymphoma, respectively. EGFR/HER2 stimulation induces secretion of IL-8, IL-6, CCL2, CCL3, CCL5, eotaxin, GM-CSF inducing chronic inflammation and escape from T cell recognition. Overall, EGFR mediated downregulation of signal 1 and upregulation of suppressive signals 2 and 3, favoring escape from CTL recognition.
